Reaction: H2O + Lignoceroyl-CoA <-> Coenzyme A + Lignoceric acid (SABIO-RK)
Pathways: Biosynthesis of unsaturated fatty acids; Fatty acid metabolism
KEGG Reaction: R08185
MetaNetX Reaction: MNXR103464
Rhea Reaction: 40788

Mus musculus: palmitoyl-CoA hydrolase (EC 3.1.2.2), Acot3 (Q9QYR7). Source: Molecular cloning and characterization of two mouse peroxisome proliferator-activated receptor alpha (PPARalpha)-regulated peroxisomal acyl-CoA thioesterases (PMID 15007068).
  - Lignoceroyl-CoA + H2O => Coenzyme A + Lignoceric acid; tissue liver; recombinant; pH 7.4; concentration(Lignoceroyl-CoA) 0 to 2.5e-05 M, Vmax 3.333e-06 mol s^-1 g^-1, Km(Lignoceroyl-CoA) 6.3e-06 M